Compound: Fecosterol
KEGG compound C04525
Also called: 24-Methylene-5alpha-cholest-8-en-3beta-ol

## Properties
* Formula: C28H46O
* Exact mass: 398.3549
* Mol weight: 398.66

## Reactions
* S-Adenosyl-L-methionine + Zymosterol <=> S-Adenosyl-L-homocysteine + Fecosterol (R04427, EC 2.1.1.41)
* Fecosterol <=> Episterol (R07497)

## Pathways
* Steroid biosynthesis (map00100)
* Metabolic pathways (map01100)
* Biosynthesis of secondary metabolites (map01110)

## Modules
* Ergocalciferol biosynthesis, FPP => ergosterol/ergocalciferol (M00102)

## Classification
* Lipids > ST  Sterol lipids > ST01 Sterols > ST0101 Cholesterol and derivatives
* Lipids > ST  Sterol lipids > ST01 Sterols > ST0103 Ergosterols and C24-methyl derivatives

## Cross-references
* CAS: 516-86-9
* PubChem: 7136
* ChEBI: 17038
* LIPIDMAPS: LMST01030095
* KNApSAcK: C00023751
* J-GLOBAL: J16.117I
